glycolate + ATP = 2-phosphoglycolate + ADP + H(+)
Rhea reaction RHEA:86571

Left side:
- glycolate: CHEBI:29805; formula C2H3O3, charge -1; SMILES O=C([O-])CO
- ATP [ATP(4−)]: CHEBI:30616; formula C10H12N5O13P3, charge -4; SMILES Nc1ncnc2c1ncn2[C@@H]1O[C@H](COP(=O)([O-])OP(=O)([O-])OP(=O)([O-])[O-])[C@@H](O)[C@H]1O
Right side:
- 2-phosphoglycolate [2-phosphonatoglycolate(3−)]: CHEBI:58033; formula C2H2O6P, charge -3; SMILES O=C([O-])COP(=O)([O-])[O-]
- ADP [ADP(3−)]: CHEBI:456216; formula C10H12N5O10P2, charge -3; SMILES Nc1ncnc2c1ncn2[C@@H]1O[C@H](COP(=O)([O-])OP(=O)([O-])[O-])[C@@H](O)[C@H]1O
- H(+) [hydron]: CHEBI:15378; formula H, charge 1; SMILES [H+]
Reaction SMILES (left to right): O=C([O-])CO.NC1=NC=NC2=C1N=CN2[C@@H]1O[C@H](COP(=O)([O-])OP(=O)([O-])OP(=O)([O-])[O-])[C@@H](O)[C@H]1O>>O=C([O-])COP(=O)([O-])[O-].NC1=NC=NC2=C1N=CN2[C@@H]1O[C@H](COP(=O)([O-])OP(=O)([O-])[O-])[C@@H](O)[C@H]1O.[H+]
Status: approved, chemically balanced.

Literature: PMID:4841333, PMID:6696434
